clcn2b (ZFIN:ZDB-GENE-151006-1)
Organism: Danio rerio
Type: Gene Ontology causal activity model

Annotated activities:
- clcn2b has chloride channel activity [direct assay: PMID 25236920]
Other statements:
- clcn2b (located in cell junction) [direct assay: PMID 25236920]